MNXR121297: alpha-D-ribose 1-methylphosphonate 5-triphosphate synthase

Reaction: alpha-D-ribose-1-[N-(phosphonomethyl)glycine] 5-triphosphate (MNXM164516) + adenine (MNXM168) + H(+) (MNXM1) = ATP (MNXM3) + glyphosate (MNXM55490)
Mass and charge balanced.
EC numbers: 2.7.8.37 (alpha-D-ribose 1-methylphosphonate 5-triphosphate synthase)

The same reaction in each source database:
- MetaCyc RXN-17957: glyphosate + ATP => alpha-D-ribose-1-[N-(phosphonomethyl)glycine] 5-triphosphate + adenine + H+
- ModelSEED rxn44750: ATP + H+ + Glyphosate = Adenine + alpha-D-ribose-1-[N-(phosphonomethyl)glycine] 5-triphosphate
